Relations of Homo sapiens FASTK in Comparative Toxicogenomics Database, through Pathway Commons

FASTK is affected by 2-methylcholine [PMID 21179406]; 4-hydroxynon-2-enal [PMID 12419474]; 5-fluorouracil [PMID 34151400]; 9-cis-retinoic acid [PMID 15982314]; Resveratrol [PMID 23557933]; acrolein [PMID 32699268]; acrylamide [PMID 32763439]; all-trans-4-oxoretinoic acid [PMID 15982314]; all-trans-retinoic acid [PMID 15982314]; alpha-pinene [PMID 32699268]; aristolochic acid A [PMID 33212167]; benzo[a]pyrene [PMID 27901495]; bortezomib [PMID 20977926]; cisplatin [PMID 21278888]; copper(II) sulfate [PMID 19549813]; diazinon [PMID 22964155]; folic acid [PMID 21867686]; formaldehyde [PMID 18045764]; hydroxytyrosol [PMID 12482581]; isotretinoin [PMID 15982314]; ozone [PMID 32699268, 35430440]; perfluorohexanesulfonic acid [PMID 25812627, 37995155]; perfluorononanoic acid [PMID 25812627]; perfluorooctane-1-sulfonic acid [PMID 25812627]; perfluorooctanoic acid [PMID 25812627].
FASTK is affected by sodium arsenite [PMID 12760830]; sunitinib [PMID 31533062]; temozolomide [PMID 31758290]; tert-butyl hydroperoxide [PMID 12419474, 15336504]; testosterone [PMID 33359661]; testosterone enanthate [PMID 17440010]; volatile organic compound [PMID 32699268].